RHEA:88455: N-(octanoyl)-L-tyrosine + O2 = (2E)-N-(octanoyl)-2-dehydrotyrosine + H2O2

Left side:
- N-(octanoyl)-L-tyrosine [N-(octanoyl)-L-tyrosine(1-)]: CHEBI:747635; formula C17H24NO4, charge -1
- O2 [dioxygen]: CHEBI:15379; formula O2, charge 0; SMILES O=O
Right side:
- (2E)-N-(octanoyl)-2-dehydrotyrosine [(2E)-N-(octanoyl)-2-dehydrotyrosine(1-)]: CHEBI:747706; formula C17H22NO4, charge -1
- H2O2 [hydrogen peroxide]: CHEBI:16240; formula H2O2, charge 0; SMILES OO
Status: approved, chemically balanced.
Specific form of: an N-(fatty acyl)-L-tyrosine + O2 = a (2E)-N-acyl-2-dehydrotyrosine + H2O2 (RHEA:88247)

Literature: PMID:34099916
